# PLA IIIA, patatin-like protein 6 (Arabidopsis thaliana)

Lipid-related gene in the LIPID MAPS Proteome Database (LMP010736). Gene ID 824660. UniProt Q9SV43.

Synonyms: patatin-like protein 6; PATATIN-LIKE PROTEIN 7; PLA IIIA; PLP7; T15C9.3
Alternate names: patatin-like protein 6
EC Number: 3.1.1.-
Disruption Phenotype: Increased length of leaves, petioles, hypocotyls, primary roots and root hairs. Changes in lipid levels and composition. {ECO:0000269 PubMed:21447788}.
Function: Possesses non-specific lipolytic acyl hydrolase (LAH) activity. Catalyzes the hydrolysis of the galactolipids monogalactosyldiacylglycerol (MGDG) and digalactosyldiacylglycerol (DGDG), and the phoshpolipids phosphatidylcholine (PC), phosphatidylethanolamine (PE), phosphatidylglycerol (PG), phosphatidic acid (PA), phosphatidylserine (PS). Favors the release of fatty acid at the sn-2 position for PC. Possesses acyl- CoA thioesterase activity. Negatively affects disease resistance to the necrotic fungal pathogen Botrytis cinerea and the avirulent bacteria Pseudomonas syringae by promoting cell death and reducing the efficiency of the hypersensitive response, respectively. However, PLP2 contributes to resistance to cucumber mosaic virus (CMV), an obligate parasite inducing hypersensitive response. May negatively regulate oxylipin production, possibly via participating in membrane repair that includes removal of oxidatively modified lipids. Enzymatic products of PLP2 may influence cellulose content and cell elongation. {ECO:0000269 PubMed:21447788}.
Induction: By the fungal pathogen B.cinerea and an avirulent strain of P.syringae pv tomato. {ECO:0000269 PubMed:16297072, ECO:0000269 PubMed:21447788}.
Similarity: Belongs to the patatin family. {ECO:0000305}.
Similarity: Contains 1 patatin domain. {ECO:0000305}.
Subcellular Location: Cell membrane {ECO:0000305 PubMed:21447788}; Peripheral membrane protein {ECO:0000305 PubMed:21447788}. Note=Associated with the plasma membrane.
Tissue Specificity: Highly expressed in roots and at lower levels in leaves, stems, flowers and siliques. {ECO:0000269 PubMed:21447788}.
GO function: acyl-CoA hydrolase activity (IDA); phospholipase activity (IDA)
GO process: galactolipid metabolic process (IMP); lipid catabolic process (IEA); phospholipid metabolic process (IMP); regulation of growth (IEA); response to other organism (IEP)
GO component: plasma membrane (IDA)
Domains: Acyl transferase/acyl hydrolase/lysophospholipase; Patatin/Phospholipase A2-related